Organism: Homo sapiens

Regulation collected from pathway and interaction resources:
- CCL18 (C-C motif chemokine 18) acts on [this gene product] [Fantom5, HPRD, InnateDB, Ramilowski2015, SPIKE, iTALK; PMID 16169070]
- AR (Androgen receptor) regulates transcription of [this gene product] [HTRIdb; PMID 20610535]
- Binding partners, no direction known: ALDH2 [HPRD, SPIKE; PMID 16169070]; AQP2 [HINT, HuRI; PMID 28931009]; BAIAP2 [HPRD, SPIKE; PMID 16169070, 16713569]; BTBD2 [HPRD, SPIKE; PMID 16169070]; CDC42 [HPRD, SPIKE; PMID 16169070]; CDK5RAP2 [HPRD, SPIKE; PMID 16169070]; CELF3 [HPRD, SPIKE; PMID 16169070, 16713569]; COX17 [HPRD, SPIKE; PMID 16169070]; CRADD [HPRD, SPIKE; PMID 16169070]; CREB1 [HPRD, SPIKE; PMID 16169070]; CSTF2 [HPRD, SPIKE; PMID 16169070, 16713569]; DYNLL1 [HPRD, SPIKE; PMID 16169070]; [this gene product] [HINT, HuRI; PMID 36216146]; FAS [HPRD, SPIKE; PMID 16169070]; FCGR2B [HPRD, SPIKE; PMID 16169070]; FXR1 [HPRD, SPIKE; PMID 16169070]; HMGB1 [HPRD, SPIKE; PMID 16169070]; HNRNPH3 [HPRD, SPIKE; PMID 16169070]; HNRNPUL1 [HPRD, SPIKE; PMID 16169070]; HSPE1 [HPRD, SPIKE; PMID 16169070]; HYLS1 [HPRD, SPIKE; PMID 16169070, 17145710]; KLHL20 [HPRD, SPIKE; PMID 16169070]; LSM2 [HPRD, SPIKE; PMID 16169070]; MPHOSPH6 [HPRD, SPIKE; PMID 16169070]; MRPL38 [HPRD, SPIKE; PMID 16169070]; MRPS12 [HPRD, SPIKE; PMID 16169070]; MSMO1 [HINT, HuRI; PMID 36216146]; NAT9 [HPRD, SPIKE; PMID 16169070]; NDUFA4L2 [HPRD, SPIKE; PMID 16169070]; NSF [HPRD, SPIKE; PMID 16169070]
- Binding partners, no direction known: PAFAH1B3 [HPRD, SPIKE; PMID 16169070]; PCDHA4 [HPRD, SPIKE; PMID 16169070]; PEX2 [HPRD, SPIKE; PMID 16169070]; PFN1 [HPRD, SPIKE; PMID 16169070]; PHYHIP [HPRD, SPIKE; PMID 16169070]; POLE2 [HPRD, SPIKE; PMID 16169070]; POLR2C [HPRD, SPIKE; PMID 16169070]; POLR3F [HPRD, SPIKE; PMID 16169070]; PPP1R8 [HPRD, SPIKE; PMID 16169070]; PQBP1 [HPRD, SPIKE; PMID 16169070, 16713569]; RAB27A [HPRD, SPIKE; PMID 16169070]; S100A8 [HPRD, SPIKE; PMID 16169070]; SAT1 [HPRD, SPIKE; PMID 16169070]; SCN3B [HINT, HuRI, IntAct; PMID 33961781, 32296183]; SEPHS1 [HPRD, SPIKE; PMID 16169070]; SERPINB9 [HPRD, SPIKE; PMID 16169070]; SNRPB [HPRD, SPIKE; PMID 16169070]; SNRPG [HPRD, SPIKE; PMID 16169070]; SULT1E1 [HPRD, SPIKE; PMID 16169070]; TFG [HPRD, SPIKE; PMID 16169070]; TK1 [HPRD, Lit-BM-17, SPIKE; PMID 16169070, 21900206]; ZFP64 [HPRD, SPIKE; PMID 16169070]; ZNF24 [HPRD, SPIKE; PMID 16169070]

Intercellular roles and location: intracellular, transmembrane

Target: ERG28
Identifier: Q9UKR5
Protein name: Ergosterol biosynthetic protein 28 homolog